MDM4 (Homo sapiens): relations recorded in Comparative Toxicogenomics Database
This database curates links between chemicals and genes. Its gene-to-gene pairs are inferred by rule, often only because both genes are linked to the same chemical, so the cited papers may not show a direct effect.

MDM4 changes the state of H2AX [PMID 20472715].
MDM4 controls consumption of Lasiocarpine [PMID 20472715]; aflatoxin B1 [PMID 20472715].
MDM4 controls expression of CDKN1A [PMID 20472715]; POLH [PMID 20472715]; TP53 [PMID 20472715].
MDM4 has its expression controlled by NOG [PMID 27188386]; TP53 [PMID 20803015].
MDM4 has its state changed by CA1 [PMID 16965791, 23720494]; EGF [PMID 1502195, 16965791]; HSPA1B [PMID 16513158, 16965791]; IFNA1 [PMID 16005709, 16965791]; IFNA13 [PMID 16005709, 16965791]; IFNG [PMID 16965791, 19306086]; IL1A [PMID 1502195, 9278552, 16965791]; IL1B [PMID 1502195, 16965791]; IL6 [PMID 16513158, 16965791, 20471814, 21333594]; LEP [PMID 10965932, 16965791]; MCOLN1 [PMID 16965791, 20864526]; MIR182 [PMID 16965791, 22045813]; MIR183 [PMID 16965791, 22045813]; MIR96 [PMID 16965791, 22045813]; NBDY [PMID 16965791, 23720494]; NGB [PMID 16965791, 19154338]; PPCDC [PMID 16965791, 23720494]; PSEN1 [PMID 16965791, 21239495]; SLC11A2 [PMID 16965791, 19306086]; SLC30A1 [PMID 16965791, 18615482]; SLC30A2 [PMID 16965791, 17065149, 17126599, 17349999, 19494234, 19496757]; SLC30A3 [PMID 16965791, 17349999]; SLC30A5 [PMID 16965791, 17234632]; SLC30A8 [PMID 16965791, 16984975]; SLC39A1 [PMID 11301334, 12888280, 14525987, 15322118, 16965791, 17126599 and 1 more].
MDM4 has its state changed by SLC39A4 [PMID 12801924, 14709598, 15322118, 16965791, 17126599, 17202136]; SLC39A6 [PMID 12839489, 16965791, 17126599, 18272141]; SLC39A8 [PMID 16965791, 18390834]; TNF [PMID 7532385, 16513158, 16965791, 19306086]; TRPM7 [PMID 16965791, 30770447]; TRPV5 [PMID 16965791, 23968883]; TRPV6 [PMID 16965791, 21146870].
MDM4 is affected by (S)-naringenin [PMID 36235125]; 1,2,5,6,9,10-hexabromocyclododecane [PMID 24960055]; 2,3,7,8-tetrachlorodibenzodioxine [PMID 12377990, 33387578]; 5'-S-methyl-5'-thioadenosine [PMID 31712395]; Arsenic Trioxide [PMID 20458559]; CGP 52608 [PMID 28238834]; Copper [PMID 20971185, 30911355]; Delta(9)-tetrahydrocannabinol [PMID 29691375]; EPZ015666 [PMID 31712395]; FR900359 [PMID 37730182]; N(alpha)-methyl-L-tryptophan [PMID 31054353]; Zinc deficiency [PMID 16965791]; acrolein [PMID 32699268, 32845096]; aflatoxin B1 [PMID 27153756]; alpha-pinene [PMID 32699268]; benzo[a]pyrene [PMID 27901495]; benzo[a]pyrene diol epoxide I [PMID 20018196, 26238291]; bisphenol A [PMID 31601247, 36235125]; chelator [PMID 30911355]; cisplatin [PMID 27594783]; copper(II) sulfate [PMID 19549813, 19789285]; cyclosporin A [PMID 20106945, 25562108, 27989131]; cylindrospermopsin [PMID 24921660]; daunorubicin [PMID 12656675]; deoxynivalenol [PMID 22846391].
MDM4 is affected by dorsomorphin [PMID 27188386]; ethyl methanesulfonate [PMID 23649840]; fulvestrant [PMID 31601247]; lead(0) [PMID 19921347]; leflunomide [PMID 28988120]; leptomycin B [PMID 20803015]; methyl methanesulfonate [PMID 23649840]; methylmercury chloride [PMID 28001369]; nickel atom [PMID 24068677]; nickel dichloride [PMID 23566959]; organometallic compound [PMID 17210701]; ozone [PMID 32699268, 32845096]; phenobarbital [PMID 19159669]; platycodin D [PMID 27432230]; polychlorobiphenyl [PMID 24960055]; rigosertib [PMID 22351695]; ruthenium atom [PMID 17210701]; ruthenium molecular entity [PMID 17210701]; sunitinib [PMID 31533062]; trichostatin A [PMID 28542535]; tunicamycin [PMID 22378314]; urethane [PMID 28818685]; valproic acid [PMID 21427059, 23179753, 26272509, 27188386, 28001369]; volatile organic compound [PMID 32699268]; vorinostat [PMID 27188386].
MDM4 is affected by zoledronic acid [PMID 20977926].
MDM4 is in a complex with MDM2 [PMID 14681455, 14707283, 30689920]; RORA.